Compound: 3-Methoxybenzyl alcohol
KEGG compound C03352
Also called: 3-Anise alcohol; 3-Anisyl alcohol

Properties:
  Formula: C8H10O2
  Exact mass: 138.0681
  Mol weight: 138.16

Cross-references:
  CAS: 6971-51-3
  PubChem: 6193
  ChEBI: 1580
  NIKKAJI: J8.869B
